Organism: Trichlorobacter lovleyi (strain ATCC BAA-1151 / DSM 17278 / SZ) (Geobacter lovleyi)

Sub-pathway: L-glutamate 5-semialdehyde from L-glutamate
Step 1 of 2: Glutamate 5-kinase, gene proB (Glov_1011), UniProt B3E610, EC 2.7.2.11
  L-glutamate + ATP = L-glutamyl 5-phosphate + ADP [RHEA:14877]
  Location: Cytoplasm
  Function: Catalyzes the transfer of a phosphate group to glutamate to form L-glutamate 5-phosphate.
  Evidence for the pathway: by sequence model
Step 2 of 2: Gamma-glutamyl phosphate reductase, gene proA (Glov_3598), UniProt B3E3M7, EC 1.2.1.41
  L-glutamate 5-semialdehyde + phosphate + NADP(+) = L-glutamyl 5-phosphate + NADPH + H(+) [RHEA:19541]
  Location: Cytoplasm
  Evidence for the pathway: by sequence model

Pathway: L-proline biosynthesis (amino-acid biosynthesis) in Trichlorobacter lovleyi (strain ATCC BAA-1151 / DSM 17278 / SZ) (Geobacter lovleyi).
